Organism: Homo sapiens
Source: CollecTRI2
Regulator class: candidate transcription cofactor
Content: signed links from curated resources and from text mining of abstracts (ExTRI2); counts in brackets are statements of an increase or a decrease

Activated targets (49):
- MED1 (mediator complex subunit 1): ExTRI2; PMID 30450161
- BIRC6 (baculoviral IAP repeat containing 6): ExTRI2; PMID 36200270
- TSC1 (TSC complex subunit 1): ExTRI2; PMID 27893412
- SQSTM1 (sequestosome 1): ExTRI2; PMID 29247643, 23242554
- DDX3X (DEAD-box helicase 3 X-linked): ExTRI2; PMID 28761359
- CSE1L (chromosome segregation 1 like): ExTRI2; PMID 31568532
- MEIS1 (Meis homeobox 1): ExTRI2; PMID 32343715
- RRM2 (ribonucleotide reductase regulatory subunit M2): ExTRI2; PMID 35355406
- MAT1A (methionine adenosyltransferase 1A): ExTRI2 (3 up, 0 down); PMID 36069548, 36448796
- ICAM1 (intercellular adhesion molecule 1): ExTRI2; PMID 20610652
- MTOR (mechanistic target of rapamycin kinase): ExTRI2; PMID 27981892
- VIM (vimentin): ExTRI2; PMID 30615964
- HMGB1 (high mobility group box 1): ExTRI2 (2 up, 0 down); PMID 37759736, 17135572
- KLF6 (KLF transcription factor 6): ExTRI2; PMID 20844588
- VAV3 (vav guanine nucleotide exchange factor 3): ExTRI2; PMID 30450161
- MMP9 (matrix metallopeptidase 9): ExTRI2; PMID 27981892
- RAD51 (RAD51 recombinase): ExTRI2; PMID 35355406
- PTGS2 (prostaglandin-endoperoxide synthase 2): ExTRI2 (2 up, 0 down); PMID 12468543
- MCL1 (MCL1 apoptosis regulator, BCL2 family member): ExTRI2 (2 up, 0 down); PMID 31113936
- OGFR (opioid growth factor receptor): ExTRI2; PMID 26429201
- LMNB1 (lamin B1): ExTRI2; PMID 31305018
- CHEK1 (checkpoint kinase 1): ExTRI2; PMID 35355406
- CD83 (CD83 molecule): ExTRI2 (3 up, 0 down); PMID 16580684, 19545931, 17178712, 16484227, 19130553, 21829725, 17334966, 23161671
- FOS (Fos proto-oncogene, AP-1 transcription factor subunit): ExTRI2; PMID 27053362
- TNF (tumor necrosis factor): ExTRI2; PMID 17064665
- COL11A2 (collagen type XI alpha 2 chain): ExTRI2; PMID 28286054
- VEGFA (vascular endothelial growth factor A): ExTRI2; PMID 16306087
- PLAG1 (PLAG1 zinc finger): ExTRI2; PMID 30450161
- SRC (SRC proto-oncogene, non-receptor tyrosine kinase): ExTRI2; PMID 30450161
- HIF1A (hypoxia inducible factor 1 subunit alpha): ExTRI2; PMID 18687685, 33856525
- MYC (MYC proto-oncogene, bHLH transcription factor): ExTRI2 (3 up, 1 down); PMID 31752970, 37899423, 35355406
- NOS2 (nitric oxide synthase 2): ExTRI2 (3 up, 0 down); PMID 23471078, 20610652, 20501948, 17088990
- FOXA1 (forkhead box A1): ExTRI2; PMID 30450161
- CXCL8 (C-X-C motif chemokine ligand 8): ExTRI2 (2 up, 0 down); PMID 19297323, 17693924
- UBE2C (ubiquitin conjugating enzyme E2 C): ExTRI2; PMID 30450161
- HLA-A (major histocompatibility complex, class I, A): ExTRI2 (3 up, 0 down); PMID 17142760
- TOP2A (DNA topoisomerase II alpha): ExTRI2 (2 up, 0 down); PMID 15173319, 25476752, 24155773
- KHDRBS1 (KH RNA binding domain containing, signal transduction associated 1): ExTRI2; PMID 30450161
- STAT3 (signal transducer and activator of transcription 3): ExTRI2 (4 up, 0 down); PMID 24431073, 16140268, 20826784
- CD274 (CD274 molecule): ExTRI2; PMID 34482103
- MMP2 (matrix metallopeptidase 2): ExTRI2; PMID 27981892
- PRKAA1 (protein kinase AMP-activated catalytic subunit alpha 1): ExTRI2; PMID 19414597
- RAD21 (RAD21 cohesin complex component): ExTRI2; PMID 37094850
- CAMK1 (calcium/calmodulin dependent protein kinase I): ExTRI2; PMID 15147908
- WEE1 (WEE1 G2 checkpoint kinase): ExTRI2; PMID 35355406, 19858290
- RUNX2 (RUNX family transcription factor 2): ExTRI2; PMID 16110492
- PLTP (phospholipid transfer protein): ExTRI2; PMID 19321130
- CASP3 (caspase 3): ExTRI2 (2 up, 0 down); PMID 28286054
- ESR1 (estrogen receptor 1): ExTRI2; PMID 33117284

Repressed targets (47):
- YAP1 (Yes1 associated transcriptional regulator): ExTRI2; PMID 29909276, 31544310
- MIR145 (microRNA 145): ExTRI2; PMID 29137251
- GATA4 (GATA binding protein 4): ExTRI2 (0 up, 3 down); PMID 11382772
- CDKN1A (cyclin dependent kinase inhibitor 1A): ExTRI2 (0 up, 3 down); PMID 36840755, 22832492, 12874183, 19117056, 23082981
- IFIT2 (interferon induced protein with tetratricopeptide repeats 2): ExTRI2; PMID 34012430
- CBFA2T3 (CBFA2/RUNX1 partner transcriptional co-repressor 3): ExTRI2; PMID 36267145
- CCND1 (cyclin D1): ExTRI2; PMID 37442763, 36840755, 11751903
- IGFBP3 (insulin like growth factor binding protein 3): ExTRI2; PMID 26956669
- P2RY2 (purinergic receptor P2Y2): ExTRI2; PMID 35668193
- PLS3 (plastin 3): ExTRI2; PMID 15752138
- RNF146 (ring finger protein 146): ExTRI2; PMID 30029878
- NGFR (nerve growth factor receptor): ExTRI2; PMID 31594826
- TNFRSF10B (TNF receptor superfamily member 10b): ExTRI2; PMID 37528310
- TP53 (tumor protein p53): ExTRI2 (1 up, 7 down); PMID 36840755, 38019903, 31088931, 22832492, 19117056, 23564911, 19147564, 30118500 and 2 more
- IFNG (interferon gamma): ExTRI2; PMID 31676069
- HFM1 (helicase for meiosis 1): ExTRI2; PMID 26120835
- GATA1 (GATA binding protein 1): ExTRI2; PMID 33054049
- SOCS3 (suppressor of cytokine signaling 3): ExTRI2; PMID 33466582
- PINK1 (PTEN induced kinase 1): ExTRI2; PMID 31362890
- IFNA1 (interferon alpha 1): ExTRI2 (4 up, 1 down); PMID 15126627, 20857263
- HDAC7 (histone deacetylase 7): ExTRI2; PMID 11585834
- HSF1 (heat shock transcription factor 1): ExTRI2; PMID 12917326
- GZMB (granzyme B): ExTRI2; PMID 31676069
- EPAS1 (endothelial PAS domain protein 1): ExTRI2; PMID 30962349
- ZFP36 (ZFP36 zinc finger CCCH-type): ExTRI2; PMID 11796723
- EIF5A (eukaryotic translation initiation factor 5A): ExTRI2; PMID 25878333
- LYN (LYN proto-oncogene, Src family tyrosine kinase): ExTRI2; PMID 18817770
- SERTAD2 (SERTA domain containing 2): ExTRI2; PMID 18316374
- ING1 (inhibitor of growth family member 1): ExTRI2; PMID 29729696
- HLA-DRB4 (major histocompatibility complex, class II, DR beta 4): ExTRI2; PMID 37528310
- CDX2 (caudal type homeobox 2): ExTRI2; PMID 15741163
- ISG15 (ISG15 ubiquitin like modifier): ExTRI2 (1 up, 1 down); PMID 38014177, 34012430
- CDK4 (cyclin dependent kinase 4): ExTRI2 (1 up, 1 down); PMID 25234309
- TNFSF10 (TNF superfamily member 10): ExTRI2; PMID 37528310
- ZFP36L2 (ZFP36 like 2 zinc finger CCCH-type): ExTRI2; PMID 11796723
- TBK1 (TANK binding kinase 1): ExTRI2; PMID 33414399
- CDKN1B (cyclin dependent kinase inhibitor 1B): ExTRI2 (1 up, 1 down); PMID 18246793, 28286054, 12904306
- HLA-E (major histocompatibility complex, class I, E): ExTRI2 (1 up, 2 down); PMID 37528310, 34926302
- AKT1 (AKT serine/threonine kinase 1): ExTRI2 (1 up, 1 down); PMID 35668193, 30987380, 23082981
- FBXL5 (F-box and leucine rich repeat protein 5): ExTRI2; PMID 26536918
- IRF3 (interferon regulatory factor 3): ExTRI2; PMID 33414399
- SOX2 (SRY-box transcription factor 2): ExTRI2; PMID 37531417
- CDC7 (cell division cycle 7): ExTRI2; PMID 17711849
- MIR185 (microRNA 185): ExTRI2; PMID 32467578
- DNAH8 (dynein axonemal heavy chain 8): ExTRI2 (0 up, 2 down); PMID 26120835
- ZFP36L1 (ZFP36 like 1 zinc finger CCCH-type): ExTRI2; PMID 11796723
- IFI27 (interferon alpha inducible protein 27): ExTRI2; PMID 19117056

Targets with no sign in the literature, given a positive sign by the database's default rules (72):
- SIRT2 (sirtuin 2): ExTRI2; PMID 17726514
- OPRK1 (opioid receptor kappa 1): ExTRI2; PMID 20142421
- NPM1 (nucleophosmin 1): ExTRI2; PMID 16041368, 20233715, 37473530
- GUCY2D (guanylate cyclase 2D, retinal): ExTRI2; PMID 9888789
- PTPA (protein phosphatase 2 phosphatase activator): ExTRI2; PMID 23242554
- NR4A2 (nuclear receptor subfamily 4 group A member 2): ExTRI2; PMID 23283970
- CCNB1 (cyclin B1): ExTRI2; PMID 9679058
- RPL11 (ribosomal protein L11): ExTRI2; PMID 35363528
- MAP2K1 (mitogen-activated protein kinase kinase 1): ExTRI2; PMID 24959884
- SUFU (SUFU negative regulator of hedgehog signaling): ExTRI2; PMID 16316410
- PTH1R (parathyroid hormone 1 receptor): ExTRI2; PMID 17317770
- PCNT (pericentrin): ExTRI2; PMID 19422798
- ZC3HAV1 (zinc finger CCCH-type containing, antiviral 1): ExTRI2; PMID 15358138
- EPHB2 (EPH receptor B2): ExTRI2; PMID 32467578
- PIK3CA (phosphatidylinositol-4,5-bisphosphate 3-kinase catalytic subunit alpha): ExTRI2; PMID 36353954
- PGK2 (phosphoglycerate kinase 2): ExTRI2; PMID 31472347
- AVEN (apoptosis and caspase activation inhibitor): ExTRI2; PMID 20935510
- IPMK (inositol polyphosphate multikinase): ExTRI2; PMID 22718630
- TUBA1B (tubulin alpha 1b): ExTRI2; PMID 30952896
- AGTPBP1 (ATP/GTP binding carboxypeptidase 1): ExTRI2; PMID 23242554
- RBM14 (RNA binding motif protein 14): ExTRI2; PMID 25589658
- ZIC3 (Zic family zinc finger 3): ExTRI2; PMID 17185387
- NXF3 (nuclear RNA export factor 3): ExTRI2; PMID 11545741
- DCHS1 (dachsous cadherin-related 1): ExTRI2; PMID 35363528
- FBL (fibrillarin rRNA 2'-O-methyltransferase): ExTRI2; PMID 35363528
- ILK (integrin linked kinase): ExTRI2; PMID 18635968
- NUP214 (nucleoporin 214): ExTRI2; PMID 23264634
- DCTN6 (dynactin subunit 6): ExTRI2; PMID 19574837
- EEFSEC (eukaryotic elongation factor, selenocysteine-tRNA specific): ExTRI2; PMID 27802322
- STAT6 (signal transducer and activator of transcription 6): ExTRI2; PMID 29501729
- CDKN2A (cyclin dependent kinase inhibitor 2A): ExTRI2; PMID 12860972, 16317707
- LGALS3 (galectin 3): ExTRI2; PMID 16473834
- GAPDH (glyceraldehyde-3-phosphate dehydrogenase): ExTRI2; PMID 16324157
- EPS8 (EGFR pathway substrate 8, signaling adaptor): ExTRI2; PMID 30941306
- PAG1 (phosphoprotein membrane anchor with glycosphingolipid microdomains 1): ExTRI2; PMID 25873624
- KLF5 (KLF transcription factor 5): ExTRI2; PMID 18782761
- YTHDF1 (YTH N6-methyladenosine RNA binding protein F1): ExTRI2; PMID 37086786
- CTNNB1 (catenin beta 1): ExTRI2; PMID 10980707
- SERPINB9 (serpin family B member 9): ExTRI2; PMID 11463822
- ABL1 (ABL proto-oncogene 1, non-receptor tyrosine kinase): ExTRI2; PMID 19147564, 25476752
- IRF5 (interferon regulatory factor 5): ExTRI2; PMID 15556946
- MKNK1 (MAPK interacting serine/threonine kinase 1): ExTRI2; PMID 12949082
- BARD1 (BRCA1 associated RING domain 1): ExTRI2; PMID 14647430
- LPP (LIM domain containing preferred translocation partner in lipoma): ExTRI2; PMID 10637295
- THRA (thyroid hormone receptor alpha): ExTRI2; PMID 18641393
- RANBP2 (RAN binding protein 2): ExTRI2; PMID 15329671, 28600321
- MYBBP1A (MYB binding protein 1a): ExTRI2; PMID 12941609
- CLU (clusterin): ExTRI2; PMID 21953454
- MLXIPL (MLX interacting protein like): ExTRI2; PMID 26984404
- TBX5 (T-box transcription factor 5): ExTRI2; PMID 18160705
- PDCD2L (programmed cell death 2 like): ExTRI2; PMID 27697862
- SENP2 (SUMO specific peptidase 2): ExTRI2; PMID 16738331
- STAT5A (signal transducer and activator of transcription 5A): ExTRI2; PMID 23704351
- FOXO3 (forkhead box O3): ExTRI2; PMID 33493586, 19147564, 24045581
- BMAL1 (basic helix-loop-helix ARNT like 1): ExTRI2; PMID 16980631
- NUP98 (nucleoporin 98 and 96 precursor): ExTRI2; PMID 24902788
- SNAI1 (snail family transcriptional repressor 1): ExTRI2; PMID 12832491
- NFKBIA (NFKB inhibitor alpha): ExTRI2; PMID 11319224
- MSH4 (mutS homolog 4): ExTRI2; PMID 17869244
- GABARAP (GABA type A receptor-associated protein): ExTRI2; PMID 35363528
- MXD4 (MAX dimerization protein 4): ExTRI2; PMID 15121849
- NMD3 (NMD3 ribosome export adaptor): ExTRI2; PMID 12773398, 23782956
- FANCC (FA complementation group C): ExTRI2; PMID 15790592
- DIAPH3 (diaphanous related formin 3): ExTRI2; PMID 19117945
- AURKB (aurora kinase B): ExTRI2; PMID 16547492
- BIRC2 (baculoviral IAP repeat containing 2): ExTRI2; PMID 15265700
- GNL3L (G protein nucleolar 3 like): ExTRI2; PMID 23242554
- HMGB2 (high mobility group box 2): ExTRI2; PMID 31472347
- RGPD2 (RANBP2 like and GRIP domain containing 2): ExTRI2; PMID 15329671
- BECN1 (beclin 1): ExTRI2; PMID 31544310
- AR (androgen receptor): ExTRI2; PMID 20127713
- GTF2A1 (general transcription factor IIA subunit 1): ExTRI2; PMID 28992066

Regulator: XPO1 (exportin 1)
